Duxbl1 (MGI:MGI:1916048)
GO-CAM causal activity model. Organism: Mus musculus.

Annotated activities:
- Duxbl1 acts causally upstream of or within regulation of T cell differentiation [direct assay: PMID 17911620]
Other statements:
- Duxbl1 (located in nucleus) [direct assay: PMID 20063414]